An enzyme

Reaction:
  an acyl-CoA + sn-glycerol 3-phosphate = CoA + a 2-acyl-sn-glycerol 3-phosphate

Reactions in KEGG:
  sn-Glycerol 3-phosphate + Acyl-CoA <=> 2-Acyl-sn-glycerol 3-phosphate + CoA (R06872)

Substrates:
  acyl-CoA; sn-glycerol 3-phosphate

Products:
  CoA; 2-acyl-sn-glycerol 3-phosphate

Pathways:
  Glycerophospholipid metabolism (map00564)
  Biosynthesis of secondary metabolites (map01110)

Name of this enzyme: glycerol-3-phosphate 2-O-acyltransferase
EC 2.3.1.198
Class: Transferases > Acyltransferases > Transferring groups other than aminoacyl groups
Systematic name: acyl-CoA:sn-glycerol 3-phosphate 2-O-acyltransferase
Also called: sn-2-glycerol-3-phosphate O-acyltransferase; glycerol-3-phosphate O-acyltransferase (ambiguous)

Comment:
  A membrane-associated enzyme required for suberin or cutin synthesis in plants. Active with a wide range of acyl-CoA substrates (C16:0-C24:0). The enzyme from some sources has much higher activity with omega-oxidized acyl-CoAs. Some enzymes are bifunctional and have an additional phosphatase activity producing sn-2-monoacylglycerols.

Orthologs:
  glycerol-3-phosphate acyltransferase (GPAT, K13508): Arabidopsis GPAT4, GPAT2, GPAT1, GPAT6, GPAT5, GPAT8, GPAT3, GPAT7

History:
  EC 2.3.1.198 created 2012

References:
  Yang W et al. A distinct type of glycerol-3-phosphate acyltransferase with sn-2 preference and phosphatase activity producing 2-monoacylglycerol. Proc Natl Acad Sci U S A 107:12040-5 (2010) PMID:20551224
